MNXR143974: reaction in the MetaNetX namespace

Reaction: carbamoyl phosphate + (S)-2,3-diaminopropanoate = L-Albizziine + phosphate
Mass and charge balanced.
Compounds:
- carbamoyl phosphate (MNXM138; chebi:58228), CH2NO5P, charge -2, SMILES [H]N([H])C(=O)OP(=O)([O-])[O-]
- (S)-2,3-diaminopropanoate (MNXM741396; chebi:57721), C3H8N2O2, charge 0, SMILES N[C@@H](C[NH3+])C(=O)[O-]
- L-Albizziine (MNXM724869; chebi:6173), C4H9N3O3, charge 0, SMILES NC(=O)NC[C@H](N)C(=O)O
- phosphate (MNXM9; chebi:43474), HO4P, charge -2, SMILES [H]OP(=O)([O-])[O-]
EC numbers: 2.1.3

The same reaction in each source database:
- MetaCyc RXN-16917: L-2,3-diaminopropanoate + carbamoyl phosphate => beta-ureidoalanine + phosphate + H+
- ModelSEED rxn43583: Carbamoylphosphate + L-2,3-Diaminopropionate = Phosphate + Albizziin
